Pathway figure: Identification of differentially produced metabolites from the SCC10A cells cultured with or without CoCl2 by GC-TOFMS
Paper: Down-regulation of PCK2 inhibits the invasion and metastasis of laryngeal carcinoma cells. Yun Hu, et al. Am J Transl Res. 2020;12(7):3842-3857. PMC7407686, F2

Caption: Identification of differentially produced metabolites from the SCC10A cells cultured with or without CoCl2 by GC-TOFMS. A. OPLS-DA scores plots of differentially expressed metabolites in the SCC10A cells culture without CoCl2 (representing normoxia) or with CoCl2 (representing hypoxia). B. V-plots of differentially produced metabolites in the SCC10A cells cultured with or without CoCl2. C. Summaries of the Metabolic Pathway Enrichment Analysis results.
